KAT2B
Type: protein
Organism: Homo sapiens
Identifier: Q92831
Protein name: Histone acetyltransferase KAT2B

Curated causal relations that act on it:
1. PRKDC (DNA-dependent protein kinase catalytic subunit) up-regulates the activity of KAT2B by phosphorylation.
  Evidence (PMID 28854354; Homo sapiens): In response to UV-induced DNA damage, DNA-PK phosphorylates and activates PCAF, and activated PCAF is transferred to photo lesion sites and further acetylates RPA1 at K163.
2. NR3C1 (Glucocorticoid receptor) up-regulates the activity of KAT2B by relocalization.
  Evidence (PMID 32917954): NR3C1 impaired GLI1 function by dynamically modulating the recruitment of PCAF acetyltransferase
3. SIRT2 (NAD-dependent protein deacetylase sirtuin-2) down-regulates KAT2B by binding.
  Evidence (PMID 12887892; Homo sapiens, muscle, skeletal muscle): Sir2 forms a complex with the acetyltransferase pcaf and myod and, when overexpressed, retards muscle differentiation.
4. MDM2 (E3 ubiquitin-protein ligase Mdm2) destabilizes KAT2B by ubiquitination.
  Evidence (PMID 14769800; Homo sapiens): Consistently, overexpression of MDM2 in p53 null cells caused the reduction of the protein level of PCAF, but not the mRNA level. MDM2 ubiquitinated PCAF in vitro and in cells.